Reaction: AH2 (MNXM1102421) + acetate (MNXM26) = A (MNXM35) + acetaldehyde (MNXM75) + H2O (WATER)
Not balanced or not checked.
Compounds:
- AH2 (MNXM1102421; seedM:cpd11610)
- acetate (MNXM26; chebi:30089), C2H3O2, charge -1, SMILES CC(=O)[O-]
- A (MNXM35; chebi:13193), H4*, charge 0, SMILES [H][*]([H])([H])[H]
- acetaldehyde (MNXM75; chebi:15343), C2H4O, charge 0, SMILES CC=O
- H2O (WATER; mnx:WATER), H2O, charge 0, SMILES [H]O[H]

The same reaction in each source database:
- ModelSEED: H2O + Acetaldehyde + A = Acetate + AH2

Names: acetaldehyde:acceptor oxidoreductase; Acetaldehyde:(acceptor) oxidoreductase; R00326; carboxylate reductase
EC numbers: 1.2.99.6 (carboxylate reductase)
Source identifiers: ModelSEED rxn05812
MetaNetX MNXR135043
